Type: protein
Organism: Homo sapiens

Targets:
- [this protein] up-regulates Platelet_alpha_granule_formation (phenotype) (indirect). PMID 28082341
- [this protein] up-regulates Platelet_morphogenesis (phenotype) (indirect). PMID 28082341
- [this protein] up-regulates SELP (indirect). PMID 28082341
- [this protein] up-regulates VWF (indirect). PMID 28082341
- [this protein] down-regulates IQGAP1 (indirect). PMID 29187380
- [this protein] up-regulates the activity of DOCK7 by binding. PMID 29187380
- [this protein] acts, with unknown effect, on VAC14 by binding. PMID 29187380

Regulator: NBEAL2
Identifier: Q6ZNJ1
Protein name: Neurobeachin-like protein 2